MTMR4 (myotubularin related protein 4)
Signalling relations curated in SPIKE. Organism: Homo sapiens.

- Interacts with: FASTKD4 (IP) [PMID 17353931]; HIPK3 (Y2H) [PMID 15231748]